S-Adenosyl-L-methionine + Esculetin <=> S-Adenosyl-L-homocysteine + Scopoletin
KEGG reaction R12844

Equation
S-Adenosyl-L-methionine + Esculetin <=> S-Adenosyl-L-homocysteine + Scopoletin

Compounds
* S-Adenosyl-L-methionine (C00019, C15H22N6O5S)
* S-Adenosyl-L-homocysteine (C00021, C14H20N6O5S)
* Scopoletin (C01752, C10H8O4)
* Esculetin (C09263, C9H6O4)

Pathways
* Biosynthesis of various plant secondary metabolites (map00999)
* Biosynthesis of secondary metabolites (map01110)

Enzymes
* (EC 2.1.1.-)

Comment
* O-methyltransferase

References
* Kim BG et al. Production of three O-methhylated esculetins with Escherichia coli expressing O-methyltransferase from poplar. Biosci Biotechnol Biochem 70:1269-72 (2006) PMID:16717435
